EC 6.1.1.4: leucine-tRNA ligase (BRENDA) (part 3 of 14)
Reaction: ATP + L-leucine + tRNALeu = AMP + diphosphate + L-leucyl-tRNALeu

Substrates and products (continued):
- ATP + L-leucine + tRNALeu -> AMP + diphosphate + L-leucyl-tRNALeu; further papers [Nathanson 2000, Xu 2004a, Lue 2005, Xu 2004b, Ling 2005, Fukunaga 2005, Hsu 2006, Praetorius-Ibba 2007, Yao 2008a, Hsu 2008, Zhou 2009a, Zhou 2009b, Pang 2009, Tang 2009, Zhu 2009, Wang 2014]
- ATP + L-leucine + tRNALeu -> AMP + diphosphate + L-leucyl-tRNALeu (L570 strongly impacts aminoacylation in two ways: it affects both amino acid discrimination and tRNA binding, overview); Escherichia coli [Lue 2007]
- ATP + L-leucine + tRNALeu -> AMP + diphosphate + L-leucyl-tRNALeu (LeuRS has a hydrolytic active site that resides in a discrete amino acid editing domain called CP1, LeuRS misactivates many non-leucine amino acids, including isoleucine, valine, methionine, and also structurally similar metabolic cellular intermediate, but the enzyme has an editing active site that is competent for post-transfer editing of mischarged tRNA); Saccharomyces cerevisiae [Karkhanis 2006]
- ATP + L-leucine + tRNALeu -> AMP + diphosphate + L-leucyl-tRNALeu (a two step reaction, the C-terminal domain recognizes the long variable arm of tRNALeu for aminoacylation, and the so-called editing domain deacylates incorrectly formed Ile-tRNALeu, structural superposition of tRNAIle onto the LeuRS-tRNALeu complex indicated that Ile911, Lys912, and Glu913 of the LeuRS C-terminal domain clash with U20 of tRNAIle, which is bulged out as compared to the corresponding nucleotide of tRNALeu, mechanism for prevention of misediting, overview); Pyrococcus horikoshii [Fukunaga 2007]
- ATP + L-leucine + tRNALeu -> AMP + diphosphate + L-leucyl-tRNALeu (a two step reaction, the first of which is reversible, aminoacylation and editing by LeuRS require migration of the tRNA acceptor stem end between the canonical aminoacylation core and a separate domain called CP1 that is responsible for amino acid editing, post-transfer editing mechanism., overview); Saccharomyces cerevisiae [Nawaz 2007]
- ATP + L-leucine + tRNALeu -> AMP + diphosphate + L-leucyl-tRNALeu (a two step reaction, the first of which is reversible, overview, the unique inserted leucine-specific domain of LeuRS is required for aminoacylation and not amino acid editing, the domain interacts with the tRNA during amino acid activation and/or tRNA aminoacylation, it might aid the dynamic translocation process that moves tRNA from the aminoacylation to the editing complex, overview); Escherichia coli [Vu 2007]
- ATP + L-leucine + tRNALeu -> AMP + diphosphate + L-leucyl-tRNALeu (a two-step reaction, the first of which, the amino acid activation step, is reversible, while the second aminoacylation step is not, the amino acid editing site for LeuRS resides within the homologous CP1 domain, some positions are idiosyncratic to LeuRS including a conserved arginine conferring amino acid substrate recognition, it complements other sites in the amino acid binding pocket of the editing active site of Escherichia coli LeuRS, including Thr252 and Val338, the latter is second to the first, which collectively fine-tune amino acid specificity to confer fidelity, editing mechanism, residues Arg249, Asp251, Thr252, Met336, and Val338 are involved, overview); Escherichia coli [Zhai 2007]
- ATP + L-leucine + tRNALeu -> AMP + diphosphate + L-leucyl-tRNALeu (acceptor activity with Tritrichomonas augusta tRNA is 8-fold higher than with yeast tRNA and 25-fold higher than with E. coli tRNA); Tritrichomonas augusta [Horner 1991]
- ATP + L-leucine + tRNALeu -> AMP + diphosphate + L-leucyl-tRNALeu (apart from the homologous substrate the enzyme is able to aminoacylate pure E. coli tRNALeu); Cyberlindnera jadinii, Cyberlindnera jadinii Torulopsis [Murasugi 1975]
- ATP + L-leucine + tRNALeu -> AMP + diphosphate + L-leucyl-tRNALeu (chloroplastic enzyme: high specificity towards tRNAs, in contrast the cytoplasmic enzyme recognizes tRNAs from the bleached mutant and from yeast, but also some tRNALeu isoacceptors from E. coli); Euglena gracilis [Imbault 1982]
- ATP + L-leucine + tRNALeu -> AMP + diphosphate + L-leucyl-tRNALeu (cytoplasmic enzyme shows less strict specificity towards tRNA than the chloroplastic enzyme); Phaseolus vulgaris [Dietrich 1983]
- ATP + L-leucine + tRNALeu -> AMP + diphosphate + L-leucyl-tRNALeu (enzyme activity only appears when both gene products, of leuS and leuS', coexist); Aquifex aeolicus [Gouda 2002b]
- ATP + L-leucine + tRNALeu -> AMP + diphosphate + L-leucyl-tRNALeu (human mitochondrial LeuRS achieves high aminoacylation fidelity without a functional editing active site, representing a rare example of a class I aminoacyl-tRNA synthetase that does not proofread its products, K600 strongly impacts aminoacylation in two ways: it affects both amino acid discrimination and tRNA binding, overview); Homo sapiens [Lue 2007]
- ATP + L-leucine + tRNALeu -> AMP + diphosphate + L-leucyl-tRNALeu (it is proposed that the enzyme uses a lock-and-key mechanism to recognize and discriminate the amino acids); Escherichia coli [Liu 2006]
- ATP + L-leucine + tRNALeu -> AMP + diphosphate + L-leucyl-tRNALeu (r); Escherichia coli [Berg 1961]
- ATP + L-leucine + tRNALeu -> AMP + diphosphate + L-leucyl-tRNALeu (recognition of tRNALeu by the leucyl-tRNA synthetase (LeuRS) is studied by RNA probing and mutagenesis. Results show that the base A73, the core structure of tRNA formed by the tertiary interactions U8-A14, G18-U55 and G19-C56, and the orientation of the variable arm are critical elements for tRNALeu aminoacylation. Although dispensable for aminoacylation, the anticodon arm carries discrete editing determinants that are required for stabilizing the conformation of the post-transfer editing state and for promoting translocation of the tRNA acceptor arm from the synthetic to the editing site); Aquifex aeolicus [Yao 2008b]
- ATP + L-leucine + tRNALeu -> AMP + diphosphate + L-leucyl-tRNALeu (recombinant tRNALeu substrate, two peptides of eight and nine amino acid residues in the domain located in the alpha subunit are essential for the enzymes activity); Aquifex aeolicus [Ma 2006]
- ATP + L-leucine + tRNALeu -> AMP + diphosphate + L-leucyl-tRNALeu (substrate is tRNALeuTAA, overexpressed in and purified from Escherichia coli); Escherichia coli [Dulic 2018]
- ATP + L-leucine + tRNALeu -> AMP + diphosphate + L-leucyl-tRNALeu (tRNALeu from Aquifex aeolicus and Escherichia coli, native and recombinant wild-type, the recombinant isolated beta-subunit is inactive in catalysis); Aquifex aeolicus [Xu 2002]
- ATP + L-leucine + tRNALeu -> AMP + diphosphate + L-leucyl-tRNALeu (tRNALeu substrate from Escherichia coli, 2-step reaction, the first step is reversible, while the second step is not); Homo sapiens [Bullard 2000]
- ATP + L-leucine + tRNALeu -> AMP + diphosphate + L-leucyl-tRNALeu (tRNAs from Homo sapiens and Giardia lamblia); Giardia intestinalis [Zhou 2010b]
- ATP + L-leucine + tRNALeu -> AMP + diphosphate + L-leucyl-tRNALeu (the connecting peptide CP1 domain is crucial for the editing function); Escherichia coli [Chen 2001]
- ATP + L-leucine + tRNALeu -> AMP + diphosphate + L-leucyl-tRNALeu (the editing domain called CP1 is required for hydrolyzing the incorrectly misaminoacylated noncognate amino acids Ile and Val, the beta-strands, which link the CP1 domain to the aminoacylation core of LeuRS, are required for editing of mischarged tRNALeu, hydrolytic activity is also enhanced by inclusion of short flexible peptides, called hinges, at the end of both LeuRS beta-strands, overview); Escherichia coli [Betha 2007]
- ATP + L-leucine + tRNALeu -> AMP + diphosphate + L-leucyl-tRNALeu (the enzyme hydrolyzes mischarged tRNAs through a post-transfer editing mechanism, the enzyme from Aquifex aeolicus edits the complete set of aminoacylated tRNAs generated by the three enzymes, leucyl-, isoleucyl-, and valyl-tRNA synthetases: Ile-tRNAIle, Val-tRNAIle, ValtRNAVal, Thr-tRNAVal, and Ile-tRNALeu, model of a primitive editing system containing a composite minihelix carrying the triple leucine, isoleucine, and valine identity mimicking the primitive tRNA precursor, overview); Aquifex aeolicus [Zhu 2007]
- ATP + L-leucine + tRNALeu -> AMP + diphosphate + L-leucyl-tRNALeu (the peptide bond between Glu292 and Ala293 in the large connecting polypeptide CP1 is essential for activity); Escherichia coli [Li 1999]
- ATP + L-leucine + tRNALeu -> AMP + diphosphate + L-leucyl-tRNALeu (two distinct domains of the beta subunit of Aquifex aeolicus leucyl-tRNA synthetase are involved in tRNA binding as revealed by a three-hybrid selection); Aquifex aeolicus [Zheng 2004]
- ATP + L-leucine + tRNALeu -> AMP + diphosphate + L-leucyl-tRNALeu (two-step reaction, the beta-subunit alone is responsible for cognate tRNA recognition, enzyme activity requires both subunits); Aquifex aeolicus [Gouda 2002a]
- ATP + L-leucine + tRNALeu -> AMP + diphosphate + L-leucyl-tRNALeu (two-step reaction, the connecting peptide CP1 domain is crucial for the editing function); Escherichia coli [Chen 2000]
- ATP + L-leucine + tRNALeu -> AMP + diphosphate + L-leucyl-tRNALeu (two-step reaction, the first step is reversible, the second is not, tRNA discrimination by a double-sieve mechansim); Escherichia coli [Tang 2002]
- ATP + L-leucine + tRNALeu <=> AMP + diphosphate + L-leucyl-tRNALeu (mutant T252A edits correctly charged Leu-tRNALeu); Escherichia coli [Lincecum 2003]
- ATP + L-leucine + tRNALeu <=> AMP + diphosphate + L-leucyl-tRNALeu (the editing active site hydrolytically cleaves the misactivated aminoacyl-adenylate, called pre-transfer editing, or the mischarged tRNA, called post-transfer editing); Thermus thermophilus [Lincecum 2003]
- ATP + L-leucine + tRNALeu from Aquifex aeolicus -> AMP + diphosphate + L-leucyl-tRNALeu; Aquifex aeolicus [Gouda 2002b, Xu 2002]
- ATP + L-leucine + tRNALeu from Escherichia coli -> AMP + diphosphate + L-leucyl-tRNALeu; Aquifex aeolicus [Gouda 2002b, Xu 2002]
- ATP + L-leucine + tRNALeu the cross-species-specific recognition occurs at the alpha-subunit, tRNALeu substrates from; products: and Aquifex aeolicus Aquifex aeolicus AMP + diphosphate + L-leucyl-tRNALeu; Escherichia coli [Zhao 2003]
- ATP + L-leucine + tRNALeu tRNALeu substrates from and Aquifex aeolicus; products: AMP + diphosphate + L-leucyl-tRNALeu; Escherichia coli [Zhao 2003]
- ATP + L-leucine + tRNALeu(GAG) -> AMP + diphosphate + L-leucyl-tRNALeu(GAG); Aquifex aeolicus, Mesomycoplasma mobile [Ling 2004, Yan 2013]
- ATP + L-leucine + tRNALeu(UAA) -> AMP + diphosphate + L-leucyl-tRNALeu(UAA); Escherichia coli [Mursinna 2004, Zhai 2005]
- ATP + L-leucine + tRNALeu(UAG) -> AMP + diphosphate + L-leucyl-tRNALeu(UAG); Mesomycoplasma mobile [Yan 2013]
- ATP + L-leucine + tRNALeu(UUR) -> AMP + diphosphate + L-leucyl-tRNALeu(UUR) (leucyl-tRNA synthetase contacts tRNALeu(UUR) in the amino acid acid acceptor stem, the anticodon stem, and the D-loop); Homo sapiens [Sohm 2004]
- ATP + L-leucine + tRNALeuA35G -> AMP + diphosphate + L-leucyl-tRNALeuA35G; Aquifex aeolicus [Xu 2004b]
- ATP + L-leucine + tRNALeuA73 -> AMP + diphosphate + L-leucyl-tRNALeuA73 (class II tRNALeu, recognition requires the discriminator base A73 and the long variable arm of appropriate stem length, especially the specific loop sequence A47CG47D and U47H at the base of the helix); Haloferax volcanii [Soma 1999]
- ATP + L-leucine + tRNALeuA73G -> AMP + diphosphate + L-leucyl-tRNALeuA73G; Aquifex aeolicus [Xu 2004b]
- ATP + L-leucine + tRNALeuCUN -> AMP + diphosphate + L-leucyl-tRNALeuCUN; Escherichia coli, Homo sapiens [Lue 2007]
- ATP + L-leucine + tRNALeuGAG -> AMP + diphosphate + L-leucyl-tRNALeuGAG; Aquifex aeolicus [Ma 2006]
- ATP + L-leucine + tRNALeuU73 -> AMP + diphosphate + L-leucyl-tRNALeuU73 (class II tRNALeu isoacceptor, 17fold lower activity compared to tRNALeuA73); Haloferax volcanii [Soma 1999]
- ATP + L-leucine + tRNALeuUUR -> AMP + diphosphate + L-leucyl-tRNALeuUUR; Escherichia coli, Homo sapiens [Lue 2007]
- ATP + L-leucine + tRNASer mutant -> AMP + diphosphate + L-leucyl-tRNASer mutant (transplantation of both the discriminator base and the variable arm of tRNALeu are not sufficient to introduce leucylation activity to tRNASer, but additional insertion of additional a nucleotide into the D-loop, which is not involved in the direct interaction with the enzyme, converts tRNASer to an efficient leucine acceptor); Haloferax volcanii [Soma 1999]
- ATP + L-leucine + tRNAUAALeu -> AMP + diphosphate + L-leucyl-tRNACAALeu (Mycoplasma mobile tRNAUAALeu (MmtRNAUAALeu) and mutat derivatives); Mesomycoplasma mobile, Mesomycoplasma mobile ATCC 43663 / 163K / NCTC 11711 [Yan 2015]
- ATP + L-leucine + tRNAUAALeu -> AMP + diphosphate + L-leucyl-tRNAUAALeu (Mycoplasma mobile MmtRNAUAALeu (Mmt-RNAUAALeu)); Escherichia coli [Yan 2015]
- ATP + L-methionine + tRNALeu -> AMP + diphosphate + L-methionyl-tRNALeu; Aquifex aeolicus [Zhu 2009]
- ATP + L-methionine + tRNALeu -> AMP + diphosphate + L-methionyl-tRNALeu (wild-type and CP1 domain mutant enzyme, the mischarged product can be edited by the wild-type enzyme, but not by a recombinant isolated CP1 domain); Escherichia coli [Chen 2000]
- ATP + L-methionine + tRNALeu <=> AMP + diphosphate + L-methionyl-tRNALeu (mutant D345A, not the wild-type enzyme); Escherichia coli [Lincecum 2003]
- ATP + L-methionine + tRNALeu <=> AMP + diphosphate + L-methionyl-tRNALeu (mutant D419A, not the wild-type enzyme); Saccharomyces cerevisiae [Lincecum 2003]
- ATP + L-norvaline + tRNALeu -> AMP + diphosphate + L-norvalyl-tRNALeu; Saccharomyces cerevisiae, Aquifex aeolicus [Yao 2008a, Zhu 2009]
- ATP + L-oxonorvaline + tRNALeu -> AMP + diphosphate + oxonorvalyl-tRNALeu (reaction is catalyzed by mutant T252Y, not by wild-type); Escherichia coli [Tang 2009]
- L-isoleucyl-tRNALeu + H2O -> t-RNALeu + isoleucine (product: editing activity); Giardia intestinalis [Zhou 2009a]
- L-isoleucyl-tRNALeu + H2O -> t-RNALeu + L-isoleucine (product: editing activity); Homo sapiens [Pang 2009]
- tubercidin 5'-triphosphate + L-leucine + tRNALeu -> tubercidin 5'-phosphate + diphosphate + L-leucyl-tRNALeu; Escherichia coli, Escherichia coli MRE 600, Neurospora crassa [Marutzky 1976, Kunugi 1986]

Cofactors:
- ATP; Thermus thermophilus, Aquifex aeolicus, Escherichia coli, Homo sapiens, Cricetulus griseus, Haloferax volcanii, Saccharomyces cerevisiae, Pyrococcus horikoshii, Mus musculus, Methanothermobacter thermautotrophicus, Giardia intestinalis, Trypanosoma brucei, Mycobacterium tuberculosis, Mesomycoplasma mobile, Natrialba magadii, Mycoplasmopsis synoviae, Bos taurus [Yaremchuk 2000, Gouda 2002a, Li 1999, Chen 2000, Tang 2002, Zhao 2003, Bullard 2000, Gouda 2002b, Nathanson 2000, Xu 2002, Soma 1999, Lincecum 2003, Chen 1999, Yao 2003, Ma 2006, Zhai 2007, Lue 2007, Fukunaga 2007, Vu 2007, Betha 2007, Viezeliene 2006, Hsu 2006, Karkhanis 2006, Praetorius-Ibba 2007, Nawaz 2007]
- ATP; further papers [Zhu 2007, Zhou 2010a, Zhou 2010b, Hagiwara 2010, Ding 2011, Chen 2011, Tan 2013, Duran 2012, Han 2012, Perli 2014a, Hu 2013, Yan 2013, Fang 2014, Li 2013, Yoon 2016, Sato 2018, Giordano 2015, Wang 2014, Yan 2015, Gudzera 2016, Kumar 2015, Dulic 2018, Huang 2014]
- ATP (optimal concentration for the wild-type enzyme is 4 mM, for the mutants 2 mM); Escherichia coli [Du 2003]
- ATP (optimal concentration is 4 mM for the wild-type and mutant A293R, for the mutants A293Y, A293G, and A293I it is 2 mM, for the mutants A293D, and As93F it is 1 mM); Escherichia coli [Chen 2001]

References:
[Horner 1991] Horner, J.; Champney, W.S.; Samuels, R. Characteristics of a leucine aminoacyl transfer RNA synthetase from Tritrichomonas augusta (1991), Int. J. Parasitol., 21, 275-277.
[Berg 1961] Berg, P.; Bergmann, F.H.; Ofengand, E.J.; Dieckmann, M. The enzymic synthesis of amino acyl derivatives of ribonucleic acid. The mechanism of leucyl-, valyl-, isoleucyl-, and methionyl ribonucleic acid formation (1961), J. Biol. Chem., 236, 1726-1734.
[Murasugi 1975] Murasugi, A.; Hayashi, H. Purification and properties of leucyl-tRNA synthetase from Candida utilis (1975), Eur. J. Biochem., 57, 169-175.
[Marutzky 1976] Marutzky, R.; Flossdorf, J.; Kula, M.R. ATP-analogue as substrates for leucyl-TRNA synthetase from Escherichia coli MRE 600 (1976), Nucleic Acids Res., 3, 2067-2077.
[Imbault 1982] Imbault, P.; Sarantoglou, V.; Weil, J.H. Properties of purified chloroplastic and cytoplasmic valyl- and leucyl-tRNA synthetases from Euglena gracilis (1982), Phytochemistry, 21, 1189-1193.
[Dietrich 1983] Dietrich, A.; Souciet, G.; Colas, B.; Weil, J.H. Phaseolus vulgaris cytoplasmic leucyl-tRNA synthetase. Purification and comparison of its catalytic, structural, and immunological properties with those of the chloroplastic enzyme (1983), J. Biol. Chem., 258, 12386-12393.
[Kunugi 1986] Kunugi, S.; Uehara-Kunugi, Y.; v.d.Haar, F.; Schischkoff, J.; Freist, W.; Englisch, U.; Cramer, F. Biochemical comparison of the Neurospora crassa wild type and the temperature-sensitive and leucine-auxotroph mutant leu-5 (1986), Eur. J. Biochem., 158, 43-49.
[Yaremchuk 2000] Yaremchuk, A.; Cusack, S.; Gudzera, O.; Grotli, M.; Tukalo, M. Crystallization and preliminary crystallographic analysis of Thermus thermophilus leucyl-tRNA synthetase and its complexes with leucine and a non-hydrolysable leucyl-adenylate analogue (2000), Acta Crystallogr. Sect. D, 56, 667-669.
[Gouda 2002a] Gouda, M.; Yokogawa, T.; Nishikawa, K. The beta-subunit of Aquifex aeolicus leucyltRNA synthetase is responsible for cognate tRNA recognition (2002), Biochem. Biophys. Res. Commun., 297, 950-955.
[Li 1999] Li, T.; Guo, N.; Xia, X.; Wang, E.D.; Wang, Y.L. The peptide bond between E292-A293 of Escherichia coli leucyl-tRNA synthetase is essential for its activity (1999), Biochemistry, 38, 13063-13069.
[Chen 2000] Chen, J.F.; Guo, N.N.; Li, T.; Wang, E.D.; Wang, Y.L. CP1 domain in Escherichia coli leucyl-tRNA synthetase is crucial for its editing function (2000), Biochemistry, 39, 6726-6731.
[Chen 2001] Chen, J.F.; Li, T.; Wang, E.D.; Wang, Y.L. Effect of alanine-293 replacement on the activity, ATP binding, and editing of Escherichia coli leucyl-tRNA synthetase (2001), Biochemistry, 40, 1144-1149.
[Tang 2002] Tang, Y.; Tirrell, D.A. Attenuation of the editing activity of the Escherichia coli leucyl-tRNA synthetase allows incorporation of novel amino acids into proteins in vivo (2002), Biochemistry, 41, 10635-10645.
[Zhao 2003] Zhao, M.W.; Hao, R.; Chen, J.F.; Martin, F.; Eriani, G.; Wang, E.D. Enzymes assembled from Aquifex aeolicus and Escherichia coli leucyl-tRNA synthetases (2003), Biochemistry, 42, 7694-7700.
[Bullard 2000] Bullard, J.M.; Cai, Y.C.; Spremulli, L.L. Expression and characterization of the human mitochondrial leucyl-tRNA synthetase (2000), Biochim. Biophys. Acta, 1490, 245-258.
[Gouda 2002b] Gouda, M.; Yokogawa, T.; Asahara, H.; Nishikawa, K. Leucyl-tRNA synthetase from the extreme thermophile Aquifex aeolicus has a heterodimeric quaternary structure (2002), FEBS Lett., 518, 139-143.
[Nathanson 2000] Nathanson, L.; Deutscher, M.P. Active aminoacyl-tRNA synthetases are present in nuclei as a high molecular weight multienzyme complex (2000), J. Biol. Chem., 275, 31559-31562.
[Xu 2002] Xu, M.G.; Chen, J.F.; Martin, F.; Zhao, M.W.; Eriani, G.; Wang, E.D. Leucyl-tRNA synthetase consisting of two subunits from hyperthermophilic bacteria Aquifex aeolicus (2002), J. Biol. Chem., 277, 41590-41596.
[Soma 1999] Soma, A.; Uchiyama, K.; Sakamoto, T.; Maeda, M.; Himeno, H. Unique recognition style of tRNA(Leu) by Haloferax volcanii leucyl-tRNA synthetase (1999), J. Mol. Biol., 293, 1029-1038.
[Du 2003] Du, X.; Wang, E.D. E292 is important for the aminoacylation activity of Escherichia coli leucyl-tRNA synthetase (2003), J. Protein Chem., 22, 71-76.
[Lincecum 2003] Lincecum, T.L., Jr.; Tukalo, M.; Yaremchuk, A.; Mursinna, R.S.; Williams, A.M.; Sproat, B.S.; Van Den Eynde, W.; Link, A.; Van Calenbergh, S.; Grotli, M.; Martinis, S.A.; Cusack, S. Structural and mechanistic basis of pre- and posttransfer editing by leucyl-tRNA synthetase (2003), Mol. Cell, 11, 951-963.
[Chen 1999] Chen, J.; Li, Y.; Wang, E.; Wang, Y. High-level expression and single-step purification of leucyl-tRNA synthetase from Escherichia coli (1999), Protein Expr. Purif., 15, 115-120.
[Yao 2003] Yao, Y.N.; Wang, L.; Wu, X.F.; Wang, E.D. Human mitochondrial leucyl-tRNA synthetase with high activity produced from Escherichia coli (2003), Protein Expr. Purif., 30, 112-116.
[Xu 2004a] Xu, M.G.; Li, J.; Du, X.; Wang, E.D. Groups on the side chain of T252 in Escherichia coli leucyl-tRNA synthetase are important for discrimination of amino acids and cell viability (2004), Biochem. Biophys. Res. Commun., 318, 11-16.
[Liu 2006] Liu, Y.; Liao, J.; Zhu, B.; Wang, E.; Ding, J. Crystal structures of the editing domain of E. coli leucyl-tRNA synthetase and its complexes with methionine and isoleucine reveal a lock-and-key mechanism for amino acid discrimination (2006), Biochem. J., 394, 399-407.
[Mursinna 2004] Mursinna, R.S.; Lee, K.W.; Briggs, J.M.; Martinis, S.A. Molecular dissection of a critical specificity determinant within the amino acid editing domain of leucyl-tRNA synthetase (2004), Biochemistry, 43, 155-165.
[Zhai 2005] Zhai, Y.; Martinis, S.A. Two conserved threonines collaborate in the Escherichia coli leucyl-tRNA synthetase amino acid editing mechanism (2005), Biochemistry, 44, 15437-15443.
[Lue 2005] Lue, S.W.; Kelley, S.O. An aminoacyl-tRNA synthetase with a defunct editing site (2005), Biochemistry, 44, 3010-3016.
[Xu 2004b] Xu, M.G.; Zhao, M.W.; Wang, E.D. Leucyl-tRNA synthetase from the hyperthermophilic bacterium Aquifex aeolicus recognizes minihelices (2004), J. Biol. Chem., 279, 32151-32158.
[Ling 2005] Ling, C.; Yao, Y.N.; Zheng, Y.G.; Wei, H.; Wang, L.; Wu, X.F.; Wang, E.D. The C-terminal appended domain of human cytosolic leucyl-tRNA synthetase is indispensable in its interaction with arginyl-tRNA synthetase in the multi-tRNA synthetase complex (2005), J. Biol. Chem., 280, 34755-34763.
[Sohm 2004] Sohm, B.; Sissler, M.; Park, H.; King, M.P.; Florentz, C. Recognition of human mitochondrial tRNALeu(UUR) by its cognate leucyl-tRNA synthetase (2004), J. Mol. Biol., 339, 17-29.
[Fukunaga 2005] Fukunaga, R.; Yokoyama, S. Crystal structure of leucyl-tRNA synthetase from the archaeon Pyrococcus horikoshii reveals a novel editing domain orientation (2005), J. Mol. Biol., 346, 57-71.
[Zheng 2004] Zheng, Y.G.; Wei, H.; Ling, C.; Martin, F.; Eriani, G.; Wang, E.D. Two distinct domains of the beta subunit of Aquifex aeolicus leucyl-tRNA synthetase are involved in tRNA binding as revealed by a three-hybrid selection (2004), Nucleic Acids Res., 32, 3294-3303.
[Ling 2004] Ling, C.; Zheng, Y.G.; Wang, E.D. High-level expression and single-step purification of leucyl-tRNA synthetase from Aquifex aeolicus (2004), Protein Expr. Purif., 36, 146-149.
[Ma 2006] Ma, J.J.; Zhao, M.W.; Wang, E.D. Split leucine-specific domain of leucyl-tRNA synthetase from the hyperthermophilic bacterium Aquifex aeolicus (2006), Biochemistry, 45, 14809-14816.
[Zhai 2007] Zhai, Y.; Nawaz, M.H.; Lee, K.W.; Kirkbride, E.; Briggs, J.M.; Martinis, S.A. Modulation of substrate specificity within the amino acid editing site of leucyl-tRNA synthetase (2007), Biochemistry, 46, 3331-3337.
[Lue 2007] Lue, S.W.; Kelley, S.O. A single residue in leucyl-tRNA synthetase affecting amino acid specificity and tRNA aminoacylation (2007), Biochemistry, 46, 4466-4472.
[Fukunaga 2007] Fukunaga, R.; Yokoyama, S. The C-terminal domain of the archaeal leucyl-tRNA synthetase prevents misediting of isoleucyl-tRNA(Ile) (2007), Biochemistry, 46, 4985-4996.
[Vu 2007] Vu, M.T.; Martinis, S.A. A unique insert of leucyl-tRNA synthetase is required for aminoacylation and not amino acid editing (2007), Biochemistry, 46, 5170-5176.
[Betha 2007] Betha, A.K.; Williams, A.M.; Martinis, S.A. Isolated CP1 domain of Escherichia coli leucyl-tRNA synthetase is dependent on flanking hinge motifs for amino acid editing activity (2007), Biochemistry, 46, 6258-6267.
[Viezeliene 2006] Viezeliene, D.; Rodovicius, H.; Ivanov, L. Effect of aluminum ions on the activities of tRNALeu and leucyl-tRNA synthetase in mouse liver in vivo and in vitro (2006), Biologija (Vilnius), 4, 28-30.
[Hsu 2006] Hsu, J.L.; Rho, S.B.; Vannella, K.M.; Martinis, S.A. Functional divergence of a unique C-terminal domain of leucyl-tRNA synthetase to accommodate its splicing and aminoacylation roles (2006), J. Biol. Chem., 281, 23075-23082.
[Karkhanis 2006] Karkhanis, V.A.; Boniecki, M.T.; Poruri, K.; Martinis, S.A. A viable amino acid editing activity in the leucyl-tRNA synthetase CP1-splicing domain is not required in the yeast mitochondria (2006), J. Biol. Chem., 281, 33217-33225.
[Praetorius-Ibba 2007] Praetorius-Ibba, M.; Hausmann, C.D.; Paras, M.; Rogers, T.E.; Ibba, M. Functional association between three archaeal aminoacyl-tRNA synthetases (2007), J. Biol. Chem., 282, 3680-3687.
[Nawaz 2007] Nawaz, M.H.; Pang, Y.L.; Martinis, S.A. Molecular and functional dissection of a putative RNA-binding region in yeast mitochondrial leucyl-tRNA synthetase (2007), J. Mol. Biol., 367, 384-394.
[Zhu 2007] Zhu, B.; Zhao, M.W.; Eriani, G.; Wang, E.D. A present-day aminoacyl-tRNA synthetase with ancestral editing properties (2007), RNA, 13, 15-21.
[Yao 2008a] Yao, P.; Zhou, X.L.; He, R.; Xue, M.Q.; Zheng, Y.G.; Wang, Y.F.; Wang, E.D. Unique residues crucial for optimal editing in yeast cytoplasmic Leucyl-tRNA synthetase are revealed by using a novel knockout yeast strain (2008), J. Biol. Chem., 283, 22591-22600.
[Hsu 2008] Hsu, J.L.; Martinis, S.A. A flexible peptide tether controls accessibility of a unique C-terminal RNA-binding domain in Leucyl-tRNA synthetases (2008), J. Mol. Biol., 376, 482-491.
[Yao 2008b] Yao, P.; Zhu, B.; Jaeger, S.; Eriani, G.; Wang, E.D. Recognition of tRNALeu by Aquifex aeolicus leucyl-tRNA synthetase during the aminoacylation and editing steps (2008), Nucleic Acids Res., 36, 2728-2738.
[Zhou 2009a] Zhou, X.L.; Wang, E.D. Two tyrosine residues outside the editing active site in Giardia lamblia leucyl-tRNA synthetase are essential for the post-transfer editing (2009), Biochem. Biophys. Res. Commun., 386, 510-515.
[Zhou 2009b] Zhou, X.L.; Yao, P.; Ruan, L.L.; Zhu, B.; Luo, J.; Qu, L.H.; Wang, E.D. A unique insertion in the CP1 domain of Giardia lamblia leucyl-tRNA synthetase (2009), Biochemistry, 48, 1340-1347.
[Pang 2009] Pang, Y.L.; Martinis, S.A. A paradigm shift for the amino acid editing mechanism of human cytoplasmic leucyl-tRNA synthetase (2009), Biochemistry, 48, 8958-8964.
[Tang 2009] Tang, Y.; Wang, P.; Van Deventer, J.; Link, A.; Tirrell, D. Introduction of an aliphatic ketone into recombinant proteins in a bacterial strain that overexpresses an editing-impaired leucyl-tRNA synthetase (2009), ChemBioChem, 10, 2188-2190.
[Zhu 2009] Zhu, B.; Yao, P.; Tan, M.; Eriani, G.; Wang, E. tRNA-independent pretransfer editing by class I leucyl-tRNA synthetase (2009), J. Biol. Chem., 284, 3418-3424.
[Zhou 2010a] Zhou, X.L.; Wang, M.; Tan, M.; Huang, Q.; Eriani, G.; Wang, E.D. Functional characterization of leucine-specific domain 1 from eukaryal and archaeal leucyl-tRNA synthetases (2010), Biochem. J., 429, 505-513.
[Zhou 2010b] Zhou, X.L.; Tan, M.; Wang, M.; Chen, X.; Wang, E.D. Post-transfer editing by a eukaryotic leucyl-tRNA synthetase resistant to the broad-spectrum drug AN2690 (2010), Biochem. J., 430, 325-333.
[Hagiwara 2010] Hagiwara, Y.; Field, M.J.; Nureki, O.; Tateno, M. Editing mechanism of aminoacyl-tRNA synthetases operates by a hybrid ribozyme/protein catalyst (2010), J. Am. Chem. Soc., 132, 2751-2758.
[Ding 2011] Ding, D.; Meng, Q.; Gao, G.; Zhao, Y.; Wang, Q.; Nare, B.; Jacobs, R.; Rock, F.; Alley, M.R.; Plattner, J.J.; Chen, G.; Li, D.; Zhou, H. Design, synthesis, and structure-activity relationship of Trypanosoma brucei leucyl-tRNA synthetase inhibitors as antitrypanosomal agents (2011), J. Med. Chem., 54, 1276-1287.
[Chen 2011] Chen, X.; Ma, J.J.; Tan, M.; Yao, P.; Hu, Q.H.; Eriani, G.; Wang, E.D. Modular pathways for editing non-cognate amino acids by human cytoplasmic leucyl-tRNA synthetase (2011), Nucleic Acids Res., 39, 235-247.
[Tan 2013] Tan, M.; Zhu, B.; Liu, R.J.; Chen, X.; Zhou, X.L.; Wang, E.D. Interdomain communication modulates the tRNA-dependent pre-transfer editing of leucyl-tRNA synthetase (2013), Biochem. J., 449, 123-131.
[Duran 2012] Duran, R.V.; Hall, M.N. Leucyl-tRNA synthetase: double duty in amino acid sensing (2012), Cell Res., 22, 1207-1209.
[Han 2012] Han, J.M.; Jeong, S.J.; Park, M.C.; Kim, G.; Kwon, N.H.; Kim, H.K.; Ha, S.H.; Ryu, S.H.; Kim, S. Leucyl-tRNA synthetase is an intracellular leucine sensor for the mTORC1-signaling pathway (2012), Cell, 149, 410-424.
[Perli 2014a] Perli, E.; Giordano, C.; Pisano, A.; Montanari, A.; Campese, A.F.; Reyes, A.; Ghezzi, D.; Nasca, A.; Tuppen, H.A.; Orlandi, M.; Di Micco, P.; Poser, E.; Taylor, R.W.; Colotti, G.; Francisci, S.; Morea, V.; Frontali, L.; Zeviani, M.; dAmati, G. The isolated carboxy-terminal domain of human mitochondrial leucyl-tRNA synthetase rescues the pathological phenotype of mitochondrial tRNA mutations in human cells (2014), EMBO Mol. Med., 6, 169-182.
[Hu 2013] Hu, Q.H.; Huang, Q.; Wang, E.D. Crucial role of the C-terminal domain of Mycobacterium tuberculosis leucyl-tRNA synthetase in aminoacylation and editing (2013), Nucleic Acids Res., 41, 1859-1872.
[Yan 2013] Yan, W.; Tan, M.; Eriani, G.; Wang, E.D. Leucine-specific domain modulates the aminoacylation and proofreading functional cycle of bacterial leucyl-tRNA synthetase (2013), Nucleic Acids Res., 41, 4988-4998.
[Fang 2014] Fang, Z.P.; Wang, M.; Ruan, Z.R.; Tan, M.; Liu, R.J.; Zhou, M.; Zhou, X.L.; Wang, E.D. Coexistence of bacterial leucyl-tRNA synthetases with archaeal tRNA binding domains that distinguish tRNALeu in the archaeal mode (2014), Nucleic Acids Res., 42, 5109-5124.
[Li 2013] Li, L.; Palencia, A.; Lukk, T.; Li, Z.; Luthey-Schulten, Z.A.; Cusack, S.; Martinis, S.A.; Boniecki, M.T. Leucyl-tRNA synthetase editing domain functions as a molecular rheostat to control codon ambiguity in Mycoplasma pathogens (2013), Proc. Natl. Acad. Sci. USA, 110, 3817-3822.
[Yoon 2016] Yoon, M.S.; Son, K.; Arauz, E.; Han, J.M.; Kim, S.; Chen, J. Leucyl-tRNA synthetase activates Vps34 in amino acid-sensing mTORC1 signaling (2016), Cell Rep., 16, 1510-1517 .
[Sato 2018] Sato, Y.; Sato, Y.; Suzuki, R.; Obeng, K.; Yoshizawa, F. Leucyl-tRNA synthetase is required for the myogenic differentiation of C2C12 myoblasts, but not for hypertrophy or metabolic alteration of myotubes (2018), Exp. Cell Res., 364, 184-190 .
[Giordano 2015] Giordano, C.; Morea, V.; Perli, E.; dAmati, G. The phenotypic expression of mitochondrial tRNA-mutations can be modulated by either mitochondrial leucyl-tRNA synthetase or the C-terminal domain thereof (2015), Front. Genet., 6, 113 .
[Wang 2014] Wang, L.; Lin, Y.; Bian, Y.; Liu, L.; Shao, L.; Lin, L.; Qu, B.; Zhao, F.; Gao, X.; Li, Q. Leucyl-tRNA synthetase regulates lactation and cell proliferation via mTOR signaling in dairy cow mammary epithelial cells (2014), Int. J. Mol. Sci., 15, 5952-5969 .
[Yan 2015] Yan, W.; Ye, Q.; Tan, M.; Chen, X.; Eriani, G.; Wang, E.D. Modulation of aminoacylation and editing properties of leucyl-tRNA synthetase by a conserved structural module (2015), J. Biol. Chem., 290, 12256-12267 .
[Gudzera 2016] Gudzera, O.I.; Golub, A.G.; Bdzhola, V.G.; Volynets, G.P.; Kovalenko, O.P.; Boyarshin, K.S.; Yaremchuk, A.D.; Protopopov, M.V.; Yarmoluk, S.M.; Tukalo, M.A. Identification of Mycobacterium tuberculosis leucyl-tRNA synthetase (LeuRS) inhibitors among the derivatives of 5-phenylamino-2H-[1,2,4]triazin-3-one (2016), J. Enzyme Inhib. Med. Chem., 31, 201-207 .
[Kumar 2015] Kumar, M.; Kumar, S.A.; Dimkovikj, A.; Baykal, L.N.; Banton, M.J.; Outlaw, M.M.; Polivka, K.E.; Hellmann-Whitaker, R.A. Zinc is the molecular switch that controls the catalytic cycle of bacterial leucyl-tRNA synthetase (2015), J. Inorg. Biochem., 142, 59-67 .
[Dulic 2018] Dulic, M.; Cvetesic, N.; Zivkovic, I.; Palencia, A.; Cusack, S.; Bertosa, B.; Gruic-Sovulj, I. Kinetic origin of substrate specificity in post-transfer editing by leucyl-tRNA synthetase (2018), J. Mol. Biol., 430, 1-16 .
[Huang 2014] Huang, Q.; Zhou, X.L.; Hu, Q.H.; Lei, H.Y.; Fang, Z.P.; Yao, P.; Wang, E.D. A bridge between the aminoacylation and editing domains of leucyl-tRNA synthetase is crucial for its synthetic activity (2014), RNA, 20, 1440-1450 .